spiramycin I + GTP = spiramycin I 2'-O-phosphate + GDP + H(+)
Rhea reaction RHEA:87427

Left side:
- spiramycin I [spiramycin I(2+)]: CHEBI:747762; formula C43H76N2O14, charge 2
- GTP [GTP(4−)]: CHEBI:37565; formula C10H12N5O14P3, charge -4; SMILES Nc1nc2c(ncn2[C@@H]2O[C@H](COP(=O)([O-])OP(=O)([O-])OP(=O)([O-])[O-])[C@@H](O)[C@H]2O)c(=O)[nH]1
Right side:
- spiramycin I 2'-O-phosphate [spiramycin I 2'-O-phosphate dizwitterion]: CHEBI:747763; formula C43H75N2O17P, charge 0
- GDP [GDP(3−)]: CHEBI:58189; formula C10H12N5O11P2, charge -3; SMILES Nc1nc2c(ncn2[C@@H]2O[C@H](COP(=O)([O-])OP(=O)([O-])[O-])[C@@H](O)[C@H]2O)c(=O)[nH]1
- H(+) [hydron]: CHEBI:15378; formula H, charge 1; SMILES [H+]
Status: approved, chemically balanced.

Enzymes curated in Swiss-Prot (5 proteins, 5 organisms):
- Acinetobacter baumannii: mphE, Macrolide 2'-phosphotransferase V protein MphE (A5Y459; experimental; PMID:39255460)
- Escherichia coli: mphA, Macrolide 2'-phosphotransferase I protein MphA (Q47396; experimental; PMID:28416110)
- Escherichia coli O83:H1 (strain NRG 857C / AIEC): mphB, Macrolide 2'-phosphotransferase II protein MphB (A0A0H3EUF3; experimental; PMID:28416110, PMID:29317655)
- Bacillus subtilis (strain 168): mphK, Macrolide 2'-phosphotransferase XI protein MphK (P42242; curator inference; PMID:29317655)
- Paenibacillus sp. (strain LC231): mphI, Macrolide 2'-phosphotransferase IX protein MphI (C0HMN2; curator inference; PMID:27929110, PMID:29317655)

Literature: PMID:28416110, PMID:20231391, PMID:29317655
